wdr43 (ZFIN:ZDB-GENE-021231-3)
Organism: Danio rerio
Type: Gene Ontology causal activity model

Annotated activities:
- wdr43 acts causally upstream of or within angiogenesis [mutant phenotype: PMID 19332767]
- wdr43 acts causally upstream of or within ribosome biogenesis [mutant phenotype: PMID 24497835]
- wdr43 acts causally upstream of or within embryonic viscerocranium morphogenesis [mutant phenotype: PMID 24497835]
- wdr43 acts causally upstream of or within vasculogenesis [mutant phenotype: PMID 19332767]
- wdr43 acts causally upstream of or within hematopoietic stem cell differentiation [mutant phenotype: PMID 19332767]